FZD8: pathway-derived functional interactions
Reactome functional interaction network. Organism: Homo sapiens.

FZD8 acts on [catalysis] CTNNB1, DVL1, DVL2, DVL3.
FZD8 is functionally linked, without direction, to [same complex, shared input] ATP6AP2, IGFBP4, LRP5, LRP6, RYK, WNT1, WNT10A, WNT10B, WNT11, WNT16, WNT2, WNT2B, WNT3, WNT3A, WNT4, WNT5A, WNT5B, WNT6, WNT7A, WNT7B, WNT8A, WNT8B, WNT9A, WNT9B.
FZD8 is functionally linked, without direction, to [shared input] DKK1.